Deoxyribonuclease-1 (gene DNASE1, UniProt P00639, BMDBP01305)

Organism: Bos taurus
Type: enzyme
EC: 3.1.21.1
General function: Involved in actin binding
Specific function: Serum endocuclease secreted into body fluids by a wide variety of exocrine and endocrine organs (PubMed:4976790, PubMed:5166750, PubMed:3352748, PubMed:2395459). Expressed by non-hematopoietic tissues and preferentially cleaves protein-free DNA (By similarity). Among other functions, seems to be involved in cell death by apoptosis (PubMed:2395459). Binds specifically to G-actin and blocks actin polymerization (PubMed:2395459). Together with DNASE1L3, plays a key role in degrading neutrophil extracellular traps (NETs) (By similarity). NETs are mainly composed of DNA fibers and are released by neutrophils to bind pathogens during inflammation (By similarity). Degradation of intravascular NETs by DNASE1 and DNASE1L3 is required to prevent formation of clots that obstruct blood vessels and cause organ damage following inflammation (By similarity).

Associated metabolites:
Calcium; Magnesium